Pla1a, phospholipase A1 member A (Mus musculus)
===============================================

Lipid-related gene in the LIPID MAPS Proteome Database (LMP006571). Gene ID 85031. UniProt Q8VI78.

Synonyms: AA986889; Ps-pla1; Pspla1
Alternate names: phospholipase A1 member A; phosphatidylserine-specific phospholipase A1
Map Location: 16 B4 16 26.83 cM
EC Number: 3.1.1.-
Function: Hydrolyzes the ester bond at the sn-1 position of glycerophospholipids and produces 2-acyl lysophospholipids. Hydrolyzes phosphatidylserine (PS) in the form of liposomes and 1- acyl-2 lysophosphatidylserine (lyso-PS), but not triolein, phosphatidylcholine (PC), phosphatidylethanolamine (PE), phosphatidic acid (PA) or phosphatidylinositol (PI). Hydrolysis of lyso-PS in peritoneal mast cells activated by receptors for IgE leads to stimulate histamine production (By similarity). {ECO:0000250}.
Similarity: Belongs to the AB hydrolase superfamily. Lipase family. {ECO:0000305}.
Subcellular Location: Secreted {ECO:0000305}.
KEGG pathways: Ras signaling pathway
GO function: phosphatidylcholine 1-acylhydrolase activity (IDA)
GO process: lipid catabolic process (IEA)
GO component: acrosomal membrane (IDA); extracellular vesicular exosome (IEA)
Domains: Alpha/Beta hydrolase fold; Lipase, N-terminal; Lipoprotein_lipase_LIPH; Triacylglycerol lipase family